# Outer capsid protein VP4 (UniProt P23045, HMDBP14315); also called Hemagglutinin

Organism: Porcine rotavirus strain Gottfried
Specific function: Spike-forming protein that mediates virion attachment to the host epithelial cell receptors and plays a major role in cell penetration, determination of host range restriction and virulence. Rotavirus attachment and entry into the host cell probably involves multiple sequential contacts between the outer capsid proteins VP4 and VP7, and the cell receptors. It is subsequently lost, together with VP7, following virus entry into the host cell. Following entry into the host cell, low intracellular or intravesicular Ca(2+) concentration probably causes the calcium-stabilized VP7 trimers to dissociate from the virion. This step is probably necessary for the membrane-disrupting entry step and the release of VP4, which is locked onto the virion by VP7. During the virus exit from the host cell, VP4 seems to be required to target the newly formed virions to the host cell lipid rafts.Forms the spike 'foot' and 'body' and acts as a membrane permeabilization protein that mediates release of viral particles from endosomal compartments into the cytoplasm. During entry, the part of VP5* that protrudes from the virus folds back on itself and reorganizes from a local dimer to a trimer. This reorganization may be linked to membrane penetration by exposing VP5* hydrophobic region. In integrin-dependent strains, VP5* targets the integrin heterodimer ITGA2/ITGB1 for cell attachment.Forms the head of the spikes and mediates the recognition of specific host cell surface glycans. It is the viral hemagglutinin and an important target of neutralizing antibodies. In sialic acid-dependent strains, VP8* binds to host cell sialic acid, most probably a ganglioside, providing the initial contact. In some other strains, VP8* mediates the attachment to histo-blood group antigens (HBGAs) for viral entry.
Domains: Rota_VP4_MID (PF17477), VP4_helical (PF17478)

## Gene Ontology
Biological process: virion attachment to host cell; permeabilization of host organelle membrane involved in viral entry into host cell; viral entry via permeabilization of inner membrane
Cellular component: viral outer capsid; host cell plasma membrane; host cell endoplasmic reticulum-Golgi intermediate compartment; host cell rough endoplasmic reticulum; host cytoskeleton; membrane

## References
PMID 16575520, PMID 2152826